2,3-dichloro-1-propanol
Homo sapiens, Comparative Toxicogenomics Database, MeSH C076159

2,3-dichloro-1-propanol results in increased expression of mRNA:
- ARRDC3, CHAC1, FBXO32, GPR18, HERPUD1, SLC7A11, VLDLR (PMID 25424538)

2,3-dichloro-1-propanol results in decreased expression of mRNA:
- HMGCS1, SQLE (PMID 25424538)
